Text mining of the figure suggests these Homo sapiens genes: CD28, CD80, CD86
Text mining of the figure suggests these Mus musculus genes: Cd28, Cd80, Cd86

Caption: Combining DC vaccination with immune checkpoint blockade. DC vaccination of cancer patients leads to the induction of tumor-specific T cells that migrate to the tumor microenvironment. PD-1 pathway blockade synergistically potentiates the effects of DC vaccination by blocking PD-1/PD-L1 induced immunosuppression leading to enhanced tumor cell killing.
Paper: Clinical Implications of Co-Inhibitory Molecule Expression in the Tumor Microenvironment for DC Vaccination: A Game of Stop and Go. Angela Vasaturo, et al. Front Immunol. 2013;4:417. PMC3847559, F5
Pathway figure: Combining DC vaccination with immune checkpoint blockade
